Organism: Homo sapiens
Source: scConnect, family

Members (15):
CLOCK, ELP3, GTF3C4, HAT1, JMJD1C, KAT2A, KAT2B, KAT5, KAT6A, KAT6B, KAT7, KAT8, NCOA1, NCOA2, NCOA3

Category: 2.3.1.48 Histone acetyltransferases (HATs)